Organism: Mus musculus
Source: iPTMnet
Note: the organism is that of the substrates

Substrates (phosphorylation sites) (1):
- Mapt (microtubule-associated protein tau): S554 (UniProt); PMID 15705853

Enzyme: MARK1
